EIF3C (Homo sapiens): relations recorded in Comparative Toxicogenomics Database
Gene-to-gene relations here were derived automatically, often by joining two papers through a shared chemical. They need not mean that one gene acts on the other.

EIF3C is affected by 4,4'-sulfonyldiphenol [PMID 34186270]; Arsenic Trioxide [PMID 20458559]; CGP 52608 [PMID 28238834]; Cuprizon [PMID 34122009]; L-ascorbic acid [PMID 19197388]; N(alpha)-methyl-L-tryptophan [PMID 31054353]; Selenium [PMID 19244175]; acrolein [PMID 32699268]; all-trans-retinoic acid [PMID 16140955]; alpha-pinene [PMID 32699268]; benzatropine [PMID 34122009]; bis(2-ethylhexyl) phthalate [PMID 28412506]; bisphenol A [PMID 21786754, 21932408, 26063408, 30903817, 36232920]; caffeine [PMID 35688186]; carbamazepine [PMID 24752500]; chloroacetaldehyde [PMID 25596134]; cidofovir anhydrous [PMID 25596134]; cisplatin [PMID 25596134]; clodronic acid [PMID 25596134]; clozapine [PMID 34122009]; coumarin [PMID 35688186]; cyclosporin A [PMID 22147139, 27989131]; diclofenac [PMID 24752500]; dioxygen [PMID 25596134]; doxorubicin [PMID 29803840].
EIF3C is affected by ifosfamide [PMID 25596134]; isoflavones [PMID 17374662]; ivermectin [PMID 32959892]; menadione [PMID 20044591]; ozone [PMID 32699268]; picoxystrobin [PMID 33512557]; ribonucleotide; rotenone [PMID 33512557]; sodium arsenite [PMID 25493608]; thiophenes [PMID 16140955]; volatile organic compound [PMID 32699268].
EIF3C is in a complex with RORA.